# KASII (3-oxoacyl-[acyl-carrier-protein] synthase 1, fabB, UniProt Q02K94)

Organism: Pseudomonas aeruginosa UCBPP-PA14
EC: 2.3.1.41
Copies in the complex: 2

## Reactions catalysed
a palmitoleoyl-[acp]  + a malonyl-[acp] + Hydrogen Ion => a holo-[acyl-carrier protein] + Carbon dioxide + 3-oxo-cis-vaccenoyl-[acp] 
2,3,4-saturated fatty acyl-[acp]  + a malonyl-[acp] + Hydrogen Ion => Carbon dioxide + a holo-[acyl-carrier protein] + 3-Oxoacyl-[acyl-carrier protein]
a malonyl-[acp] + Hydrogen Ion + an acetyl-[acp] => Carbon dioxide + a holo-[acyl-carrier protein] + acetoacetyl-[acp] 

## Function
Catalyzes the condensation reaction of fatty acid synthesis by the addition to an acyl acceptor of two carbons from malonyl-ACP. Specific for elongation from C-10 to unsaturated C-16 and C-18 fatty acids.